A KEGG ortholog group

[Reactions catalysed]
L-Tyrosine + Hydrogen peroxide <=> 3,4-Dihydroxy-L-phenylalanine + H2O (R12611)

[Pathways]
Tyrosine metabolism (map00350)
Metabolic pathways (map01100)
Biosynthesis of secondary metabolites (map01110)

The ortholog described above: L-tyrosine peroxygenase
KEGG ortholog K24287
Symbol: lmbB2
EC: 1.11.2.6
